Organism: Gluconobacter oxydans (strain 621H) (Gluconobacter suboxydans)

Sub-pathway: malonyl-CoA from acetyl-CoA
Step 1 of 1: Acetyl-coenzyme A carboxylase carboxyl transferase subunit beta, gene accD (GOX1204), UniProt Q5FRN1, EC 2.1.3.15
  N(6)-carboxybiotinyl-L-lysyl-[protein] + acetyl-CoA = N(6)-biotinyl-L-lysyl-[protein] + malonyl-CoA [RHEA:54728]
  Cofactors: Zn(2+)
  Location: Cytoplasm
  Evidence for the pathway: by sequence model

Pathway: malonyl-CoA biosynthesis (lipid metabolism) in Gluconobacter oxydans (strain 621H) (Gluconobacter suboxydans).
